MRPS15 (Homo sapiens): relations recorded in Comparative Toxicogenomics Database
Pathway Commons computed the links between genes from records about chemicals. Many just mean that two genes share a chemical or a treatment in the cited papers.

MRPS15 has its state changed by AQP7 [PMID 11972053, 32406909]; AQP9 [PMID 11972053, 19341753, 32406909]; AS3MT [PMID 28537708, 32406909]; CTSL [PMID 23968587, 32406909]; GSTO1 [PMID 16930657, 32406909]; PNP [PMID 12928150, 19248796, 32406909]; SLCO1B1 [PMID 16479312, 32406909].
MRPS15 is affected by 4,4'-sulfonyldiphenol [PMID 34186270]; FR900359 [PMID 37730182]; Lactic Acid [PMID 30851411]; arsenite(3-) [PMID 32406909]; benzo[a]pyrene [PMID 27901495]; benzo[a]pyrene diol epoxide I [PMID 19150397]; bisphenol A [PMID 20678512, 33221593, 34186270]; chloropicrin [PMID 26352163]; disodium selenite [PMID 18175754]; formaldehyde [PMID 23649840]; lipopolysaccharide [PMID 31059760]; paracetamol [PMID 25704631, 31059760]; perfluorononanoic acid [PMID 25812627]; perfluorooctane-1-sulfonic acid [PMID 25812627]; ribonucleotide; urethane [PMID 28818685].
MRPS15 is in a complex with G3BP1.